Paper: PMC9089688
Pathway figure: Proposed Pathway for the One-Pot Synthesis of Pinacol Arylboronates from Amine-Boranes
